Fluorobenzoate degradation; rn01100 Metabolic pathways; rn01120 Microbial metabolism in diverse environments in Acinetobacter baumannii ATCC 19606 = CIP 70.34 = JCM 6841
Subsystem of Curated model of A. baumannii ATCC 19606 (BioModels MODEL2406250008), a genome-scale metabolic model of Acinetobacter baumannii ATCC 19606 = CIP 70.34 = JCM 6841. It holds 4 reactions and 6 genes.

1. 2-fluorobenzoate,NADH:oxygen oxidoreductase (1,2-hydroxylating), EC 1.14.12.10
   NADH + Oxygen + H+ + 2-Fluorobenzoate <-> NAD+ + 2-Fluorocyclohexadiene-cis,cis-1,2-diol-1-carboxylate  (cytoplasm)
   Genes: PROKKA_03468 and PROKKA_03467 and PROKKA_03469

2. 4-fluorocatechol:oxygen 1,2-oxidoreductase, EC 1.13.11.1
   Oxygen + 4-Fluorocatechol <-> 3-Fluoro-cis,cis-muconate  (cytoplasm)
   Genes: PROKKA_02785

3. 4-fluoromuconolactone lyase (decyclizing), EC 5.5.1.1
   3-Fluoro-cis,cis-muconate <-> 4-Fluoromuconolactone  (cytoplasm)
   Genes: PROKKA_02787

4. 4-fluoromuconolactone lactonohydrolase, EC 3.1.1.45
   H2O + 4-Fluoromuconolactone <-> 2-Maleylacetate + Hydrofluoric acid  (cytoplasm)
   Genes: PROKKA_02933